MNXR120213: reaction in the MetaNetX namespace

Reaction: diphosphate + a fumiquinazoline F-indoline-3'-ol-2'-2-aminoisobutanoyl-[acp] + 3 H(+) + AMP = a 2-aminoisobutanoyl-[acp] + fumiquinazoline F-indoline-3'-ol + ATP + H2O
Mass and charge balanced.
Compounds:
- diphosphate (MNXM11; chebi:33019), HO7P2, charge -3, SMILES [H]OP(=O)([O-])OP(=O)([O-])[O-]
- a fumiquinazoline F-indoline-3'-ol-2'-2-aminoisobutanoyl-[acp] (MNXM148243; metacycM:CPD-17883), C39H50N8O12PS*2, charge -1, SMILES [*]N[C@@H](COP(=O)([O-])OCC(C)(C)[C@@H](O)C(=O)NCCC(=O)NCCSC(=O)C(C)(C)N[C@@H]1NC2=CC=CC=C2[C@@]1(O)C[C@@H]1C(=O)N[C@@H](C)C2=NC3=CC=CC=C3C(=O)N21)C([*])=O
- H(+) (MNXM1; mnx:PROTON), H, charge 1, SMILES [H+]
- AMP (MNXM728294; chebi:456215), C10H12N5O7P, charge -2, SMILES NC1=NC=NC2=C1N=CN2[C@@H]1O[C@H](COP(=O)([O-])[O-])[C@@H](O)[C@H]1O
- a 2-aminoisobutanoyl-[acp] (MNXM147918; metacycM:CPD-17882), C18H33N4O9PS*2, charge 0, SMILES [*]N[C@@H](COP(=O)([O-])OCC(C)(C)[C@@H](O)C(=O)NCCC(=O)NCCSC(=O)C(C)(C)[NH3+])C([*])=O
- fumiquinazoline F-indoline-3'-ol (MNXM148242; metacycM:CPD-17881), C21H19N4O3, charge 1, SMILES C[C@@H]1NC(=O)[C@@H](C[C@@]2(O)C=[NH+]C3=CC=CC=C32)N2C(=O)C3=CC=CC=C3N=C12
- ATP (MNXM3; chebi:30616), C10H12N5O13P3, charge -4, SMILES NC1=NC=NC2=C1N=CN2[C@@H]1O[C@H](COP(=O)([O-])OP(=O)([O-])OP(=O)([O-])[O-])[C@@H](O)[C@H]1O
- H2O (WATER; mnx:WATER), H2O, charge 0, SMILES [H]O[H]
EC numbers: 6.3.2

The same reaction in each source database:
- MetaCyc RXN-16585: a 2-aminoisobutanoyl-[acp] + fumiquinazoline F-indoline-3'-ol + ATP + H2O => a fumiquinazoline F-indoline-3'-ol-2'-2-aminoisobutanoyl-[acp] + AMP + diphosphate + 3 H+
- ModelSEED rxn48513: H2O + ATP + fumiquinazoline F-indoline-3'-ol + CPD-17882 = PPi + AMP + 3 H+ + CPD-17883
